Reaction: Bis-molybdenum cofactor (MNXM1101270) + AMP (MNXM728294) + Cu(2+) (MNXM731166) = Mo-molybdopterin (MNXM1104368) + adenylyl-molybdopterin (MNXM1369016)
Not balanced or not checked.

The same reaction in each source database:
- BiGG: AMP C10H12N5O7P + Bis-molybdenum cofactor + Copper = Molybdenum cofactor + Adenylated molybdopterin

Names: Bis-molybdenum cofactor synthase

Source identifiers: BiGG BMOCOS
MetaNetX MNXR138144
